1-O-[2-(L-Cysteinamido)-2-deoxy-alpha-D-glucopyranosyl]-1D-myo-inositol (cpd20951) in ModelSEED biochemistry

formula C15H29N2O11S, charge 1, mass 444.0; SMILES [NH3+][C@@H](CS)C(=O)N[C@H]1[C@@H](O[C@@H]2[C@H](O)[C@H](O)[C@@H](O)[C@H](O)[C@H]2O)O[C@H](CO)[C@@H](O)[C@@H]1O; InChIKey ZGXSCMBZZVXWGF-BSEFFJTHSA-O

Synonyms: 1-D-myo-inosityl-2-(L-cysteinyl)amido-2-deoxy-alpha-D-glucopyranoside; 1-O-(2-{[(2R)-2-azniumyl-3-sulfanylpropanoyl]amino}-2-deoxy-alpha-D-glucopyranosyl)-1D-myo-inositol; 1D-myo-inositol 2-(L-cysteinylamino)-2-deoxy-alpha-D-glucopyranoside; 3-O-(2-L-cysteinamido-2-deoxy-alpha-D-glucopyranosyl)-1D-myo-inositol; Cys-GlcN-Ins; Desacetylmycothiol; deacetylmycothiol; desacetylmycothiol

KEGG C19703; MetaCyc CPD1G-120; ChEBI 58887

Formed in:
- ATP + L-Cysteine + 1-O-(2-Amino-2-deoxy-alpha-D-glucopyranosyl)-1D-myo-inositol => PPi + AMP + 1-O-[2-(L-Cysteinamido)-2-deoxy-alpha-D-glucopyranosyl]-1D-myo-inositol (rxn16434, EC 6.3.1.13)
Consumed in:
- Acetyl-CoA + 1-O-[2-(L-Cysteinamido)-2-deoxy-alpha-D-glucopyranosyl]-1D-myo-inositol <=> CoA + H+ + Mycothiol (rxn16464, EC 2.3.1.189)